Relations of Homo sapiens 2-oxoadipate(2-) in Recon X, through Pathway Commons
The pairs below are inferred automatically from reactions and complexes. Any citations are for those, not for the pair itself.

2-oxoadipate(2-) is produced from (2Z,4E)-2-aminomuconate(2-); 2-oxoglutarate(2-) [PMID 8087205, 12126930, 18056995, 18056996]; L-2-aminoadipate(1-) [PMID 8087205, 12126930, 18056995, 18056996].
2-oxoadipate(2-) is used to produce 2-oxoglutarate(2-) [PMID 8087205, 12126930, 18056995, 18056996]; L-2-aminoadipate(1-) [PMID 8087205, 12126930, 18056995, 18056996]; S(8)-glutaryldihydrolipoamide [PMID 10676873]; glutaryl-CoA(5-) [PMID 2188967, 9727038, 11752427, 15946682].
2-oxoadipate(2-) reacts with L-glutamate(1-) [PMID 8087205, 12126930, 18056995, 18056996]; coenzyme A(4-) [PMID 2188967, 9727038, 11752427, 15946682]; lipoamide [PMID 10676873].